Organism: Homo sapiens
Category: Drug Action

## Compounds and other labels in the diagram
Desflurane

Pathway: Desflurane Drug Metabolism Action Pathway (PW145276)